Pathway figure: Pancreatic ß-cell Response to Secretory Demands and Adaption to Stress
Paper: The Pancreatic ß-cell Response to Secretory Demands and Adaption to Stress. Michael A Kalwat, et al. Endocrinology. 2021 Nov;162(11):bqab173. PMC8459449, F1
Possible Homo sapiens genes, matched automatically to the figure's text: REST, IDH2, IDH1, SENP1, FFAR1, FFAR4
Possible Mus musculus genes, matched automatically to the figure's text: Rest, Idh2, Idh1, Senp1, Ffar1, Ffar4

Caption: Intersection of the metabolic amplifying pathway of insulin secretion and β cell rest. Metabolism of nutrients through glycolysis and the tricarboxylic acid (TCA) cycle feed pathways generating metabolites including phosphoenolpyruvate (PEP), ATP, isocitrate, as well as intermediates of the pentose phosphate pathway and nucleotide biosynthesis pathways. The enzyme SCS-GTP generates succinate and GTP; this GTP, combined with oxaloacetate from the TCA cycle, is converted to PEP by PEP carboxykinase (PEPCK-M or Pck2). Recent work showed that membrane-localized pyruvate kinase (PKM2) converts this PEP to ATP, depleting local ADP concentrations, and promoting the closure of KATP channels and subsequent membrane depolarization. Another highlighted pathway is that of glutamate dehydrogenase (GDH), which converts glutamine to α-ketoglutarate (α-KG) in the mitochondria. There, α-KG may fuel the generation of other TCA cycle intermediates or be converted into isocitrate to replenish the downstream reducing equivalent glutathione (GSH), which is required for deSUMOylation of exocytotic proteins. The glycerolipid (GL) cycle also feeds into metabolic amplification via supplying 1-monoacylglycerol, which acts directly on exocytotic machinery to promote secretion. Fatty-acyl-CoAs (FA-CoAs) are also released and/or reach the β cell from the circulation to activate the free fatty acid receptors 1/4 (FFAR1/4), GPCRs that promote ER calcium release. Additionally, glycerol-3-phosphate (Gro3P) derived from glycolysis can be degraded by glycerol-3-phosphate phosphatase (G3PP) to regulate the impact of Gro3P on insulin secretion. There are direct and indirect therapeutic strategies that aim to reduce the insulin secretory demand on β cells (ie, β-cell rest, highlighted in yellow). These include, but are not necessarily limited to: (1) the use of diazoxide to open KATP channels and prevent membrane depolarization even in the face of increased glucose concentrations; (2) targeting of β-cell calcium channels to directly prevent calcium influx-mediated exocytosis; (3) glucokinase inhibitors (GKis) that could reduce metabolic flux of glucose into glycolysis and the TCA cycle, but also lead to improved secretory regulation; and (4) intensive insulin treatments or sodium-glucose transporter 2 inhibitors (SGLT2i), each of which results in a decrease in circulating glucose and therefore indirectly alleviate the demand on β cells. Supporting references are provided in the text. The arrow from GKi to GK is red and green, indicating it suppresses β-cell insulin secretory activity but also enhances β-cell glucose dose-response.
